RbsR regulon
Lactobacillus reuteri JCM 1112, RegPrecise 3

Biological process: Ribose utilization
Effector: Ribose
Regulator family: LacI
Regulator locus tag: LAR_1219
Regulog: RbsR - Lactobacillaceae
Regulator type: Transcription factor
Regulation mode: repressor
Size: 2 genes in 1 operons
Method: comparative genomics reconstruction; positions are relative to the first gene's start codon

Regulated operons:
- rbsR-rbsK. Site: TAGATAAAACTGTTTACTAA at -35 (score 4.7). Genes: rbsR (LAR_1219): Transcriptional repressor of ribose utilization, LacI family; rbsK (LAR_1218): Ribokinase (EC 2.7.1.15).
